MNXR152918: beta-N-acetylhexosaminidase

Reaction: 2 N-acetyl-D-glucosamine (MNXM1105935) = Chitobiose (MNXM731384) + H2O (WATER)
Not balanced or not checked.
Compounds:
- N-acetyl-D-glucosamine (MNXM1105935; chebi:506227), C8H15NO6, charge 0, SMILES CC(=O)N[C@H]1C(O)O[C@H](CO)[C@@H](O)[C@@H]1O
- Chitobiose (MNXM731384; keggG:G10336)
- H2O (WATER; mnx:WATER), H2O, charge 0, SMILES [H]O[H]
EC numbers: 3.2.1.52 (beta-N-acetylhexosaminidase)

The same reaction in each source database:
- KEGG R06141: Chitobiose + H2O <=> 2 N-Acetyl-D-glucosamine
